Protein: PDE10A (phosphodiesterase 10A)
Species: Homo sapiens
Database: PhosphoSitePlus regulatory sites
Protein type: EC 3.1.4.17; EC 3.1.4.35; Nucleotide Metabolism - purine; Phosphodiesterase
UniProt: Q9Y233-2

Modified sites with a known effect (2):
- C11 palmitoylation: GPSNNAScFRRLTEC | function: intracellular localization | PMID 20610737
- T16 phosphorylation: ASCFRRLtECFLSPS | function: intracellular localization; palmitoylation | PMID 14604994; 20610737
